# Myopathy, Centronuclear, Autosomal Recessive
Organism: Homo sapiens
Source: DisGeNet, disease

Members (3):
- BIN1, SPEG, TTN